MNXR197963: 17-O-acetylnorajmaline O-acetylhydrolase

Reaction: 17-O-acetylnorajmaline (MNXM1371389) + H2O (WATER) = 2 H(+) (MNXM1) + acetate (MNXM26) + norajmaline (MNXM733800)
Mass and charge balanced.
EC numbers: 3.1.1.80 (acetylajmaline esterase)

The same reaction in each source database:
- ModelSEED rxn04110 (17-O-acetylnorajmaline O-acetylhydrolase; 17-O-acetylajmaline O-acetylhydrolase; 2beta(R)-17-O-acetylajmalan:acetylesterase; AAE; R05880; acetylajmalan esterase; acetylajmaline esterase): H2O + 17-O-Acetylnorajmaline = Acetate + H+ + Norajmaline
